Organism: Bartonella henselae (strain ATCC 49882 / DSM 28221 / CCUG 30454 / Houston 1) (Rochalimaea henselae)

Sub-pathway: 1-deoxy-D-xylulose 5-phosphate from D-glyceraldehyde 3-phosphate and pyruvate
Step 1 of 1: 1-deoxy-D-xylulose-5-phosphate synthase, gene dxs (BH04350), UniProt Q6G4D1, EC 2.2.1.7
  D-glyceraldehyde 3-phosphate + pyruvate + H(+) = 1-deoxy-D-xylulose 5-phosphate + CO2 [RHEA:12605]
  Cofactors: Mg(2+), thiamine diphosphate
  Function: Catalyzes the acyloin condensation reaction between C atoms 2 and 3 of pyruvate and glyceraldehyde 3-phosphate to yield 1-deoxy-D-xylulose-5-phosphate (DXP).
  Evidence for the pathway: by sequence model

Pathway: 1-deoxy-D-xylulose 5-phosphate biosynthesis (metabolic intermediate biosynthesis) in Bartonella henselae (strain ATCC 49882 / DSM 28221 / CCUG 30454 / Houston 1) (Rochalimaea henselae).
